Methylmercury Compounds
Xenopus laevis, Comparative Toxicogenomics Database, MeSH D008767

Methylmercury Compounds results in decreased expression of mRNA:
- HIPK3, SDHB (PMID 12463572)
